Organism: Bacillus cereus (strain B4264)

Member: Elongation factor P, gene efp (BCB4264_A4307), UniProt B7HB68
  Location: Cytoplasm
  Function: Involved in peptide bond synthesis. Stimulates efficient translation and peptide-bond synthesis on native or reconstituted 70S ribosomes in vitro. Probably functions indirectly by altering the affinity of the ribosome for aminoacyl-tRNA, thus increasing their reactivity as acceptors for peptidyl transferase.
  Evidence for the pathway: by sequence model

Pathway: polypeptide chain elongation (protein biosynthesis) in Bacillus cereus (strain B4264).
